Mir496a (MGI:MGI:3629907)
GO-CAM causal activity model. Organism: Mus musculus.

Annotated activities:
- Mir496a acts causally upstream of or within cellular response to phenylalanine [PMID 26822703]
- Mir496a acts causally upstream of or within cellular response to ethanol [PMID 19091803]